Reaction: NADH (MNXM10) + a (2E,6S)-6-methyloct-2-enoyl-[acp] (MNXM1133920) + H(+) (MNXM1) = a (6S)-6-methyloctanoyl-[acp] (MNXM1133922) + NAD(+) (MNXM8)
Mass and charge balanced.
Compounds:
- NADH (MNXM10; chebi:57945), C21H27N7O14P2, charge -2, SMILES NC(=O)C1=CN([C@@H]2O[C@H](COP(=O)([O-])OP(=O)([O-])OC[C@H]3O[C@@H](N4C=NC5=C4N=CN=C5N)[C@H](O)[C@@H]3O)[C@@H](O)[C@H]2O)C=CC1
- a (2E,6S)-6-methyloct-2-enoyl-[acp] (MNXM1133920; metacycM:6-Methyl-Oct-2-enoyl-ACPs), C23H39N3O9PS*2, charge -1, SMILES [*]N[C@@H](COP(=O)([O-])OCC(C)(C)[C@@H](O)C(=O)NCCC(=O)NCCSC(=O)/C=C/CC[C@@H](C)CC)C([*])=O
- H(+) (MNXM1; mnx:PROTON), H, charge 1, SMILES [H+]
- a (6S)-6-methyloctanoyl-[acp] (MNXM1133922; metacycM:6-Methyloctanoyl-ACPs), C23H41N3O9PS*2, charge -1, SMILES [*]N[C@@H](COP(=O)([O-])OCC(C)(C)[C@@H](O)C(=O)NCCC(=O)NCCSC(=O)CCCC[C@@H](C)CC)C([*])=O
- NAD(+) (MNXM8; chebi:57540), C21H26N7O14P2, charge -1, SMILES NC(=O)C1=CC=C[N+]([C@@H]2O[C@H](COP(=O)([O-])OP(=O)([O-])OC[C@H]3O[C@@H](N4C=NC5=C4N=CN=C5N)[C@H](O)[C@@H]3O)[C@@H](O)[C@H]2O)=C1

The same reaction in each source database:
- MetaCyc: a (6S)-6-methyloctanoyl-[acp] + NAD+ <= a (2E,6S)-6-methyloct-2-enoyl-[acp] + NADH + H+

Names: enoyl-[acyl-carrier-protein] reductase (NADH)
EC numbers: 1.3.1.9 (enoyl-[acyl-carrier-protein] reductase (NADH))
Source identifiers: MetaCyc RXN-21620
MetaNetX MNXR193268
